# Outer capsid protein VP4 (UniProt Q06894, HMDBP14276); also called Hemagglutinin

Organism: Canine rotavirus K9
Specific function: Spike-forming protein that mediates virion attachment to the host epithelial cell receptors and plays a major role in cell penetration, determination of host range restriction and virulence. Rotavirus attachment and entry into the host cell probably involves multiple sequential contacts between the outer capsid proteins VP4 and VP7, and the cell receptors. It is subsequently lost, together with VP7, following virus entry into the host cell. Following entry into the host cell, low intracellular or intravesicular Ca(2+) concentration probably causes the calcium-stabilized VP7 trimers to dissociate from the virion. This step is probably necessary for the membrane-disrupting entry step and the release of VP4, which is locked onto the virion by VP7. During the virus exit from the host cell, VP4 seems to be required to target the newly formed virions to the host cell lipid rafts.Forms the spike 'foot' and 'body' and acts as a membrane permeabilization protein that mediates release of viral particles from endosomal compartments into the cytoplasm. During entry, the part of VP5* that protrudes from the virus folds back on itself and reorganizes from a local dimer to a trimer. This reorganization may be linked to membrane penetration by exposing VP5* hydrophobic region. In integrin-dependent strains, VP5* targets the integrin heterodimer ITGA2/ITGB1 for cell attachment.Forms the head of the spikes and mediates the recognition of specific host cell surface glycans. It is the viral hemagglutinin and an important target of neutralizing antibodies. In sialic acid-dependent strains, VP8* binds to host cell sialic acid, most probably a ganglioside, providing the initial contact. In some other strains, VP8* mediates the attachment to histo-blood group antigens (HBGAs) for viral entry.
Domains: Rota_VP4_MID (PF17477), VP4_helical (PF17478), VP4_haemagglut (PF00426)

## Gene Ontology
Biological process: viral entry via permeabilization of inner membrane; virion attachment to host cell; permeabilization of host organelle membrane involved in viral entry into host cell
Cellular component: membrane; host cell plasma membrane; host cell rough endoplasmic reticulum; host cytoskeleton; viral outer capsid; host cell endoplasmic reticulum-Golgi intermediate compartment

## References
PMID 16575520, PMID 8277285, PMID 8178429